A biochemical reaction

## Equation
Benzoate + NADH + H+ + Oxygen <=> 1,6-Dihydroxycyclohexa-2,4-diene-1-carboxylate + NAD+

## Compounds
* NAD+ (C00003, C21H28N7O14P2)
* NADH (C00004, C21H29N7O14P2)
* Oxygen (C00007, O2)
* H+ (C00080, H)
* Benzoate (C00180, C7H6O2)
* 1,6-Dihydroxycyclohexa-2,4-diene-1-carboxylate (C04634, C7H8O4)

## Substrate-product pairs
* NAD+ / NADH (RC00001)
* Benzoate / 1,6-Dihydroxycyclohexa-2,4-diene-1-carboxylate (RC00270)

The reaction described above: benzoate,NADH:oxygen oxidoreductase (1,2-hydroxylating)
KEGG reaction R07188

## Enzymes
* benzoate 1,2-dioxygenase (EC 1.14.12.10)
